sorbitol biosynthesis II

Organisms with evidence: Zymomonas mobilis, Homo sapiens, Escherichia coli str. K-12 substr. MG1655
Source: MetaCyc

Identifier: PWY-5530
Pathway class: Sorbitol Biosynthesis
Expected taxonomic range: Pseudomonadota
Key reactions: glucose-fructose oxidoreductase

Steps:
1. keto-D-fructose + D-glucopyranose => D-glucono-1,5-lactone + D-sorbitol (EC 1.1.99.28; 1.1.99.28-RXN)
   enzyme: glucose-fructose oxidoreductase [Zymomonas mobilis], encoded by gfo (ZMO0689); cofactors: NADP+
2. D-glucono-1,5-lactone + H2O => H+ + D-gluconate (EC 3.1.1.17; GLUCONOLACT-RXN; spontaneous)
   enzyme: gluconolactonase, gene not recorded; inhibited by EDTA
   enzyme: gluconolactonase [Zymomonas mobilis], encoded by gnl (ZMO1649)
3. ATP + D-gluconate => H+ + D-gluconate 6-phosphate + ADP (EC 2.7.1.12; GLUCONOKIN-RXN)
   enzyme: gluconokinase [Homo sapiens], encoded by IDNK (Q5T6J7); cofactors: Mg2+
   enzyme: D-gluconate kinase [Escherichia coli], encoded by gntK (b3437), idnK (b4268); located in cytosol
   enzyme: gluconate kinase, gene not recorded

Genes (5): gfo, gnl, IDNK, gntK, idnK
